Relations of Homo sapiens malonyl-CoA(5-) in HumanCyc, through Pathway Commons
Pathway Commons derived these pairs by rule from the database's reactions. Any PMIDs belong to those reactions, and may not test the pair.

malonyl-CoA(5-) is produced from acetyl-CoA(4-) [PMID 7732023, 9099716, 10677481, 16854592, 17223360, 18455495 and 5 more]; coenzyme A(4-) [PMID 1735445, 1988962, 2355017, 6361812, 7892212, 11756679 and 4 more]; hydrogencarbonate [PMID 7732023, 9099716, 10677481, 16854592, 17223360, 18455495 and 5 more]; malonate(2-).
malonyl-CoA(5-) is used to produce (11Z)-3-oxoicosa-11-enoyl-CoA(4-); 3-oxopalmitoyl-CoA(4-); 3-oxotetradecanoyl-CoA(4-); acetyl-CoA(4-) [PMID 10455107, 12123667, 12955715].
malonyl-CoA(5-) reacts with lauroyl-CoA(4-) [PMID 2669958, 11756679, 15507492]; myristoyl-CoA(4-) [PMID 2669958, 11756679, 15507492]; oleoyl-CoA(4-).